Genomic Insights into Denitrifying Methane-Oxidizing Bacteria Gemmobacter fulva sp. Nov., Isolated from an Anabaena Culture
Genomic Insights into Denitrifying Methane-Oxidizing Bacteria Gemmobacter fulva sp. Nov., Isolated from an Anabaena Culture. Long Jin, et al. Microorganisms. 2021 Dec;9(12):2423. PMC8709402, F2

Metabolic pathways of methane oxidation and denitrification in the strain con5T. Enzymes and pathways indicated in light-pink were encoded by the genome; light-green indicates the presence of an incomplete pathway. Grey pathways and genes were not detected. FDH, formate dehydrogenase; GSH, glutathione (GSH)-dependent pathway; H4F, methylene tetrahydrofolate pathway; H4MPT, tetrahydromethanopterin pathway; MDH, methanol dehydrogenase; PQQ-ADH, PQQ-dependent alcohol dehydrogenase; RuMP, ribulose monophosphate pathway.

Automatic matches of the figure's words to Homo sapiens gene names (unchecked): NBL1, NAPA, NAPSA, MDH2, ADH5, ALDH1L1
